Pathway figure: Dual regulation of fuel metabolism and cell viability by adenosine monophosphate-activated protein kinase
Paper: AMPK-associated signaling to bridge the gap between fuel metabolism and hepatocyte viability. Yoon Mee Yang, et al. World J Gastroenterol. 2010 Aug 14;16(30):3731-3742. PMC2921082, Figure 4
Candidate Homo sapiens genes, from OCR of the figure and alias matching: IRS1, IRS2, TSC1, MTOR, GSK3B

Caption: Dual regulation of fuel metabolism and cell viability by adenosine monophosphate-activated protein kinase. The adenosine monophosphate-activated protein kinase (AMPK)-S6 kinase-1 (S6K1) pathway regulates metabolic signaling flow. In addition, AMPK controls the redox-state and mitochondrial function, therefore its activation protects cells from apoptosis. AMPK is the key molecule to bridge the gap between fuel metabolism and hepatocyte viability. IR: Insulin receptor; IRS1: Insulin receptor substrate-1; PI3K: Phosphoinositide-3 kinase; TSC1: Tuberous sclerosis complex 1; ROS: Reactive oxygen species; mTOR: Mammalian target of rapamycin; LXRα: Liver X receptor-α; GSK3β: Glycogen synthase kinase 3β; SREBP-1c: Sterol regulatory element, binding protein-1c; VDAC: Voltage-activated anion channel; ANT: Adenine nucleotide translocator.
